UTP15 (SGD:S000004699)
GO-CAM causal activity model. Organism: Saccharomyces cerevisiae S288C.

Annotated activities:
- UTP15 has U3 snoRNA binding [direct assay: PMID 12068309]
- UTP15 acts in maturation of SSU-rRNA from tricistronic rRNA transcript (SSU-rRNA, 5.8S rRNA, LSU-rRNA) [mutant phenotype: PMID 12068309]
- UTP15 acts in positive regulation of transcription by RNA polymerase I [mutant phenotype: PMID 15489292]
Other statements:
- UTP15 (located in nucleolus) [direct assay: PMID 12068309]
- UTP15 (located in rDNA heterochromatin) [direct assay: PMID 15489292]
- UTP15 (part of 90S preribosome) [high throughput direct assay: PMID 12150911]
- UTP15 (part of small-subunit processome) [direct assay: PMID 12068309]
- UTP15 (part of t-UTP complex) [direct assay: PMID 17515605]